Relations of Homo sapiens CACNG8 in Comparative Toxicogenomics Database, through Pathway Commons
Pathway Commons computed the links between genes from records about chemicals. Many just mean that two genes share a chemical or a treatment in the cited papers.

CACNG8 is affected by Arsenic [PMID 25304211]; CGP 52608 [PMID 28238834]; Copper [PMID 30911355]; N-methyl-4-phenylpyridinium [PMID 24810058]; Nor-9-carboxy-delta9-THC [PMID 30521419]; Resveratrol [PMID 23557933]; arsenite(3-) [PMID 23974009]; benzo[a]pyrene [PMID 27901495, 30157460]; chelator [PMID 30911355]; entinostat [PMID 27188386]; ethylbenzene [PMID 33438815]; iron dichloride [PMID 35984750]; lead(0) [PMID 28903495]; methotrexate [PMID 24449571]; silicon dioxide [PMID 25895662]; toluene [PMID 33438815]; triclosan [PMID 30510588]; valproic acid [PMID 26272509, 28001369, 29154799]; xylene [PMID 33438815].
CACNG8 is in a complex with RORA.